HAS2 (Homo sapiens): relations recorded in Comparative Toxicogenomics Database
This database curates links between chemicals and genes. Its gene-to-gene pairs are inferred by rule, often only because both genes are linked to the same chemical, so the cited papers may not show a direct effect.

HAS2 catalyses a step that precedes the step catalysed by ABCC5 [PMID 11318944, 23978416]; CFTR [PMID 11318944, 23978416].
HAS2 changes the state of BID [PMID 11318944, 17879260, 20237495]; CD44 [PMID 11318944, 12402308, 19047049]; HMMR [PMID 11318944, 16864594]; ITIH1 [PMID 11318944]; PTK2 [PMID 11318944, 17879260]; TNFAIP6 [PMID 11318944, 12401803]; VEGFA [PMID 11318944, 20067761].
HAS2 controls production of hyaluronic acid [PMID 8651928, 8798477, 8798544, 9083017, 11318944, 12512858].
HAS2 has its expression controlled by ESR1 [PMID 14699072, 19059307]; FSHB; IL1B; NOG [PMID 27188386]; SMAD2; SMAD3.
HAS2 has its state changed by ALDH1A1 [PMID 17307735, 27793605]; ALDH1A2 [PMID 10862743, 12547725, 16166285, 16368932, 16818722, 16982809 and 4 more]; ALDH1A3 [PMID 16207763, 16836633, 17307735, 17473173, 17526768, 18831967 and 1 more]; CYP26A1 [PMID 17307735, 18059332]; CYP26B1 [PMID 17307735, 29379198]; HCAR2 [PMID 16386710, 17307735]; HCAR3 [PMID 16386710, 17307735]; HMOX1 [PMID 17307735, 21660147]; PPARG [PMID 17307735]; PTGDS [PMID 16386710, 17307735]; PTGS1 [PMID 16386710, 17307735]; RDH10 [PMID 16982809, 17307735]; SDR16C5 [PMID 17307735, 27793605].
HAS2 is affected by 1,4-phenylenediamine [PMID 31226360]; 1-chloro-2,4-dinitrobenzene [PMID 31226360]; 15-acetyldeoxynivalenol [PMID 23792671]; 17beta-estradiol [PMID 14699072]; 2,2',5,5'-tetrachlorobiphenyl [PMID 36804509]; 2-palmitoylglycerol [PMID 37199045]; 3,4-dichloroaniline [PMID 24172598]; 4-nonylphenol [PMID 23626723]; 4-tert-octylphenol [PMID 23626723]; 5-aza-2'-deoxycytidine [PMID 17145863]; 8-Br-cAMP [PMID 20147733]; Arsenic [PMID 32525701]; Arsenic Trioxide [PMID 25258189, 26705709]; Copper [PMID 20971185]; Dasatinib [PMID 20579391]; FR900359 [PMID 37730182]; N(alpha)-methyl-L-tryptophan [PMID 31054353]; T-2 toxin [PMID 18196609, 31863870]; aflatoxin B1 [PMID 27153756]; all-trans-retinoic acid [PMID 16604517, 17307735, 21934132]; aristolochic acid A [PMID 33212167]; benzo[a]pyrene [PMID 27901495]; benzo[a]pyrene diol epoxide I [PMID 20382639]; bis(2-ethylhexyl) phthalate [PMID 31163220]; bisphenol A [PMID 25181051, 27685785, 28951153, 29275510, 30816183, 31601247 and 2 more].
HAS2 is affected by cadmium atom [PMID 35301059]; calcitriol [PMID 16002434]; cannabidiol [PMID 33244087]; cisplatin [PMID 27392435]; crocidolite asbestos [PMID 18687144, 24160326, 25757056]; cytarabine [PMID 21198554]; dexamethasone [PMID 19609316, 22733784]; diallyl trisulfide [PMID 34995734]; dioxygen [PMID 24236059]; diuron [PMID 24172598]; dorsomorphin [PMID 27188386]; doxorubicin [PMID 24853142, 29803840, 30031762]; formaldehyde [PMID 17938736, 20655997]; fulvestrant [PMID 31601247]; genistein [PMID 22228119]; ketoconazole [PMID 36621641]; methylisothiazolinone [PMID 31629900]; methylmercury chloride [PMID 23179753]; methylmercury compound [PMID 28496038]; methylparaben [PMID 17186576]; ozone [PMID 23033980]; panobinostat [PMID 26272509, 27188386]; poly(ethylene glycol) [PMID 24888373]; potassium chromate [PMID 22714537]; raloxifene hydrochloride [PMID 19059307].
HAS2 is affected by silver molecular entity [PMID 29703973]; sodium arsenite [PMID 28595984, 34032870]; tamoxifen [PMID 19059307]; tert-butyl hydroperoxide [PMID 15336504]; trichostatin A [PMID 24935251, 26272509, 27188386]; valproic acid [PMID 23179753, 24383497, 24935251, 25979313, 26272509, 27188386 and 1 more]; vorinostat [PMID 26272509, 27188386].
HAS2 is in a complex with CREBBP; MED1; NCOA3; SP1.